Thy1
Organism: Mus musculus
Protein name: Thy-1 membrane glycoprotein

Receptors in cell-cell communication lists:
Adgre5 (Adhesion G protein-coupled receptor E5): listed by CellChatDB v2, ConnectomeDB2025; ADGRE signalling; cell-cell contact; inferred from the human pair; PMID 31462748, 22210915
Itgam+Itgb2: listed by CellChatDB v2, LIANA mouse consensus; THY1 signalling; cell-cell contact; PMID 15850796
Itgav+Itgb3: listed by CellChatDB v2, LIANA mouse consensus; THY1 signalling; cell-cell contact; PMID 29212879, 18346467
Itgax+Itgb2: listed by CellChatDB v2, LIANA mouse consensus; THY1 signalling; cell-cell contact; PMID 15850796
Itga5 (Integrin alpha-5): listed by ConnectomeDB2025; inferred from the human pair; PMID 25216363
Itgam (Integrin alpha-M): listed by ConnectomeDB2025; inferred from the human pair; PMID 15004192, 15850796
Itgav (Integrin alpha-V): listed by ConnectomeDB2025; inferred from the human pair; PMID 18346467, 29212879, 31672942
Itgax (Integrin alpha-X): listed by ConnectomeDB2025; inferred from the human pair; PMID 15850796
Itgb1 (Integrin beta-1): listed by ConnectomeDB2025; inferred from the human pair; PMID 25216363, 31672942
Itgb2 (Integrin beta-2): listed by ConnectomeDB2025; inferred from the human pair; PMID 15004192, 15850796
Itgb3 (Integrin beta-3): listed by ConnectomeDB2025; inferred from the human pair; PMID 18346467, 29212879
Sdc4 (Syndecan-4): listed by ConnectomeDB2025; inferred from the human pair; PMID 25216363